Automatic matches of the figure's words to Homo sapiens gene names (unchecked): TGFBR1, SMAD4, SMAD2

Caption: Activation of cells by TGF-beta using the SMAD signaling pathway. The homodimer of TGF-beta binds first with low affinity to the TGF-beta receptor 2 (TGFbRII) (top left). This causes a conformational change facilitating an approximation of the TGFßRII molecule to TGFßRI (top middle). Adjoining TGFßRs form a high-affinity receptor binding TGFß at the binding epitopes of both receptor components (top right). The close heterodimeric receptor enables the intracellular kinase domain of TGFRII to phosphorylate and thereby activate the corresponding domain of TGFßRI (yellow arrow). Activated TGFßRI interacts with SMAD-2 (or SMAD-3) and phosphorylates SMAD-2 or -3 (below). Phosphorylated SMAD-2 then interacts with SMAD-4. The pSMAD-2/SMAD-4 complex translocates in the cell nucleus and there interacts with transcription initiation and elongation factors to activate the gene expression of the respective target genes. The TGF-mediated intracellular signaling via MAP-kinases (e.g., ERK, p38) and Pi3 kinase, regulating downstream AKT and TOR, are omitted in the graph, but play an important role in the anti-apoptotic action of TGF.
Paper: Stress Urinary Incontinence: An Unsolved Clinical Challenge. Niklas Harland, et al. Biomedicines. 2023 Sep;11(9):2486. PMC10525672, F3
Pathway figure: Stress Urinary Incontinence: An Unsolved Clinical Challenge
